Ortholog: 3-amino-4-hydroxybenzoate 4-O-methyltransferase
KEGG ortholog K25594
Symbol: creN
EC: 2.1.1.380

Reactions catalysed:
* S-Adenosyl-L-methionine + 3-Amino-2,4-dihydroxybenzoate <=> S-Adenosyl-L-homocysteine + 3-Amino-2-hydroxy-4-methoxybenzoate (R12928)

Pathways:
* Biosynthesis of various antibiotics (map00998)
* Metabolic pathways (map01100)
* Biosynthesis of secondary metabolites (map01110)

Modules:
* Cremeomycin biosynthesis, aspartate/3,4-AHBA => cremeomycin (M00951)

Functional classification:
* Enzymes > 2. Transferases > 2.1  Transferring one-carbon groups > 2.1.1  Methyltransferases > 2.1.1.380  3-amino-4-hydroxybenzoate 4-O-methyltransferase

References:
* Waldman AJ et al. The Cremeomycin Biosynthetic Gene Cluster Encodes a Pathway for Diazo Formation. Chembiochem 16:2172-5 (2015) doi:10.1002/cbic.201500407
